Reaction: NADH (MNXM10) + 2,6-Dihydroxypyridine (MNXM1368908) + H(+) (MNXM1) + O2 (MNXM735438) = 2,3,6-Trihydroxypyridine (MNXM1364774) + NAD(+) (MNXM8) + H2O (WATER)
Mass and charge balanced.
Compounds:
- NADH (MNXM10; chebi:57945), C21H27N7O14P2, charge -2, SMILES NC(=O)C1=CN([C@@H]2O[C@H](COP(=O)([O-])OP(=O)([O-])OC[C@H]3O[C@@H](N4C=NC5=C4N=CN=C5N)[C@H](O)[C@@H]3O)[C@@H](O)[C@H]2O)C=CC1
- 2,6-Dihydroxypyridine (MNXM1368908; seedM:cpd01955), C5H5NO2, charge 0, SMILES O=C1C=CCC(=O)N1
- H(+) (MNXM1; mnx:PROTON), H, charge 1, SMILES [H+]
- O2 (MNXM735438; chebi:15379), O2, charge 0, SMILES O=O
- 2,3,6-Trihydroxypyridine (MNXM1364774; seedM:cpd02185), C5H5NO3, charge 0, SMILES O=C1CC=C(O)C(=O)N1
- NAD(+) (MNXM8; chebi:57540), C21H26N7O14P2, charge -1, SMILES NC(=O)C1=CC=C[N+]([C@@H]2O[C@H](COP(=O)([O-])OP(=O)([O-])OC[C@H]3O[C@@H](N4C=NC5=C4N=CN=C5N)[C@H](O)[C@@H]3O)[C@@H](O)[C@H]2O)=C1
- H2O (WATER; mnx:WATER), H2O, charge 0, SMILES [H]O[H]

The same reaction in each source database:
- ModelSEED: NADH + O2 + H+ + 2,6-Dihydroxypyridine = H2O + NAD + 2,3,6-Trihydroxypyridine

Names: 2,6-dihydroxypyridine,NADH:oxygen oxidoreductase (3-hydroxylating); 2,6-dihydroxypyridine 3-monooxygenase; 2,6-dihydroxypyridine oxidase; R04130
EC numbers: 1.14.13.10 (2,6-dihydroxypyridine 3-monooxygenase)
Source identifiers: ModelSEED rxn02881
MetaNetX MNXR197359
